Pathway: molybdopterin biosynthesis
Organism: Salmonella paratyphi A (strain ATCC 9150 / SARB42)

Class: Cofactor biosynthesis

Member: GTP 3',8-cyclase, gene moaA (SPA1950), UniProt Q5PG37, EC 4.1.99.22
  GTP + AH2 + S-adenosyl-L-methionine = (8S)-3',8-cyclo-7,8-dihydroguanosine 5'-triphosphate + 5'-deoxyadenosine + L-methionine + A + H(+) [RHEA:49576]
  Cofactors: [4Fe-4S] cluster
  Function: Catalyzes the cyclization of GTP to (8S)-3',8-cyclo-7,8-dihydroguanosine 5'-triphosphate.
  Evidence for the pathway: by sequence model
Member: Cyclic pyranopterin monophosphate synthase, gene moaC (SPA1948), UniProt Q5PG39, EC 4.6.1.17
  (8S)-3',8-cyclo-7,8-dihydroguanosine 5'-triphosphate = cyclic pyranopterin phosphate + diphosphate [RHEA:49580]
  Evidence for the pathway: by sequence model
